Organism: Homo sapiens

Regulation collected from pathway and interaction resources:
- NFE2 (Transcription factor NF-E2 45 kDa subunit) induces transcription of [this gene product] [TransmiR; PMID 28411267]

Target: hsa-miR-423
Identifier: MIMAT0001340